KLF13: pathway-derived functional interactions
Reactome functional interaction network. Organism: Homo sapiens.

- KLF13 is acted on by [expression control] E2F1, PAX5.